Pathway figure: Mechanism of side effect caused by Tripterygium hypoglaucum hutch and the mechanism of alleviation compensated by the rest of herbs
Paper: Kunxian Capsule for Rheumatoid Arthritis: Inhibition of Inflammatory Network and Reducing Adverse Reactions Through Drug Matching. Yujun Tang, et al. Front Pharmacol. 2020;11:485. PMC7181472, F6
Possible Homo sapiens genes, matched automatically to the figure's text: NOS2, ASNS, PPAT, IMPDH2, REST

Caption: The mechanism of side effect caused by Tripterygium hypoglaucum hutch and the mechanism of alleviation compensated by the rest of herbs. Tripterygium hypoglaucum hutch may inhibit the activity of IMPDH2 which encodes the rate-limiting enzyme (inosine 5′-monophosphate dehydrogenase) in the de novo guanine nucleotide biosynthesis. As a result, the metabolism of nucleic acid was inhibited because of the downregulation of guanine. Besides, Tripterygium hypoglaucum hutch may inhibit the activity of MTHFD1 which encodes a protein that possesses the folic acid metabolism related enzymes activities, disrupting the purines converted to nucleic acid. The rest herbs could act on ASS1, GOT1, NOS2 et al. in the amino acid metabolism pathways, including glycine, serine, and threonine and form a positive regulation of amino acid. After that amino acid could be changed to purines via specific metabolic pathway, which compensating purines metabolic disrupted by Tripterygium hypoglaucum hutch. Besides, the rest herbs could play roles in positive regulation of gene expression, positive regulation of transcription, DNA-templated, positive regulation of RNA biosynthetic process, helping in the transition of purines to nucleic acid.
